ZC3H4: innate immunity interactions
Curated in InnateDB. Organism: Homo sapiens.

- RNF2 (RING1B) physically associates with ZC3H4 (physical association). anti bait coimmunoprecipitation, epithelial cell, prostate gland, PMID 24457600